Organism: Borrelia turicatae (strain 91E135)

Sub-pathway: CoA from (R)-pantothenate
Step 4 of 5: Phosphopantetheine adenylyltransferase, gene coaD (BT0702), UniProt A1R0C7, EC 2.7.7.3
  (R)-4'-phosphopantetheine + ATP + H(+) = 3'-dephospho-CoA + diphosphate [RHEA:19801]
  Cofactors: Mg(2+)
  Location: Cytoplasm
  Function: Reversibly transfers an adenylyl group from ATP to 4'-phosphopantetheine, yielding dephospho-CoA (dPCoA) and pyrophosphate.
  Evidence for the pathway: by sequence model

Pathway: coenzyme A biosynthesis (cofactor biosynthesis) in Borrelia turicatae (strain 91E135).
